Relations of Homo sapiens L3HYPDH in HumanCyc, through Pathway Commons
The pairs below are inferred automatically from reactions and complexes. Any citations are for those, not for the pair itself.

L3HYPDH controls consumption of trans-3-hydroxy-L-proline zwitterion [PMID 22528483].
L3HYPDH controls production of 1-pyrroline-2-carboxylate [PMID 22528483].